GDP-N-acetyl-D-glucosamine (cpd23758) in ModelSEED biochemistry

formula C18H26N6O16P2, charge -2, mass 646.0; SMILES CC(=O)N[C@H]1[C@@H](OP(=O)([O-])OP(=O)([O-])OC[C@H]2O[C@@H](n3cnc4c(=O)[nH]c(N)nc43)[C@H](O)[C@@H]2O)O[C@H](CO)[C@@H](O)[C@@H]1O; InChIKey YSGZPIQQWTZUCT-APAGVSPHSA-L

MetaCyc CPD-13161

Formed in:
- Acetyl-CoA + GDP-D-glucosamine <=> CoA + H+ + GDP-N-acetyl-D-glucosamine (rxn22642)
Consumed in:
- NAD + H+ + GDP-N-acetyl-D-glucosamine <=> H2O + NADH + GDP-2-acetamido-2,6-dideoxy-alpha-D-xylo-hexos-4-ulose (rxn22643)
- GDP-N-acetyl-D-glucosamine => H2O + GDP-2-acetamido-2,6-dideoxy-alpha-D-xylo-hexos-4-ulose (rxn47911)